nitrate reduction VIII (PW002092)

Organism: Escherichia coli K-12 MG1655
Source: ECMDB

Proteins
Diheme cytochrome c napB (napB, b2203, P0ABL3); NADH-quinone oxidoreductase subunit A (nuoA, b2288, P0AFC3); NADH-quinone oxidoreductase subunit B (nuoB, b2287, P0AFC7); NADH-quinone oxidoreductase subunit C/D (nuoC, b2286, P33599); NADH-quinone oxidoreductase subunit E (nuoE, b2285, P0AFD1); NADH-quinone oxidoreductase subunit F (nuoF, b2284, P31979); NADH-quinone oxidoreductase subunit G (nuoG, b2283, P33602); NADH-quinone oxidoreductase subunit H (nuoH, b2282, P0AFD4); NADH-quinone oxidoreductase subunit I (nuoI, b2281, P0AFD6); NADH-quinone oxidoreductase subunit J (nuoJ, b2280, P0AFE0); NADH-quinone oxidoreductase subunit K (nuoK, b2279, P0AFE4); NADH-quinone oxidoreductase subunit L (nuoL, b2278, P33607); NADH-quinone oxidoreductase subunit M (nuoM, b2277, P0AFE8); NADH-quinone oxidoreductase subunit N (nuoN, b2276, P0AFF0); Nitrate reductase molybdenum cofactor assembly chaperone NarJ (narJ, b1226, P0AF26); Periplasmic nitrate reductase (napA, b2206, P33937); Probable nitrate reductase molybdenum cofactor assembly chaperone NarW (narW, b1466, P19317); Respiratory nitrate reductase 1 alpha chain (narG, b1224, P09152); Respiratory nitrate reductase 1 beta chain (narH, b1225, P11349); Respiratory nitrate reductase 1 gamma chain (narI, b1227, P11350); Respiratory nitrate reductase 2 alpha chain (narZ, b1468, P19319); Respiratory nitrate reductase 2 beta chain (narY, b1467, P19318); Respiratory nitrate reductase 2 gamma chain (narV, b1465, P0AF32)

Metabolites
Hydrogen ion; NAD; NADH; Nitrate; Nitrite; Water